honokiol
Mus musculus, Comparative Toxicogenomics Database, MeSH C005499

Honokiol results in decreased expression of protein:
- Pparg, Ptgs2 (PMID 20649594)

Honokiol results in increased expression of protein:
- Alox15 (PMID 20649594)

Interactions in context:
- honokiol inhibits the reaction [Bleomycin results in increased expression of ACTA2 protein] (PMID 32032644)
- honokiol affects the reaction [Pyruvaldehyde results in increased cleavage of AGER protein] (PMID 26723916)
- honokiol inhibits the reaction [Bleomycin results in increased expression of CCN2 protein] (PMID 32032644)
- honokiol inhibits the reaction [Bleomycin results in increased expression of CD44 protein] (PMID 32032644)
- honokiol inhibits the reaction [Bleomycin results in decreased expression of CDH1 protein] (PMID 32032644)
- honokiol inhibits the reaction [Bleomycin results in increased expression of COL3A1 protein] (PMID 32032644)
- honokiol inhibits the reaction [Bleomycin results in increased expression of FN1 protein] (PMID 32032644)
- honokiol inhibits the reaction [Pyruvaldehyde results in decreased activity of GLO1 protein] (PMID 26723916)
- honokiol inhibits the reaction [Bleomycin results in increased expression of IL1B protein] (PMID 32032644)
- honokiol affects the reaction [Pyruvaldehyde results in increased expression of IL6 protein] (PMID 26723916)
- honokiol inhibits the reaction [Bleomycin results in increased expression of IL6 protein] (PMID 32032644)
- honokiol inhibits the reaction [Bleomycin results in increased expression of MMP7 protein] (PMID 32032644)
- honokiol analog inhibits the reaction [Lipopolysaccharides results in increased localization of and results in increased activity of NFKB1 protein] (PMID 19539808)
- honokiol analog inhibits the reaction [Tetradecanoylphorbol Acetate results in increased localization of and results in increased activity of NFKB1 protein] (PMID 19539808)
- honokiol analog inhibits the reaction [Lipopolysaccharides results in increased expression of NOS2 protein] (PMID 19539808)
- honokiol analog inhibits the reaction [Tetradecanoylphorbol Acetate results in increased expression of NOS2 protein] (PMID 19539808)
- [Pyruvaldehyde co-treated with honokiol] results in increased expression of PPARGC1A protein (PMID 26723916)
- honokiol analog inhibits the reaction [Lipopolysaccharides results in increased expression of PTGS2 protein] (PMID 19539808)
- honokiol analog inhibits the reaction [Tetradecanoylphorbol Acetate results in increased expression of PTGS2 protein] (PMID 19539808)
- honokiol analog inhibits the reaction [Lipopolysaccharides results in increased localization of and results in increased activity of RELA protein] (PMID 19539808)
- honokiol analog inhibits the reaction [Tetradecanoylphorbol Acetate results in increased localization of and results in increased activity of RELA protein] (PMID 19539808)
- honokiol inhibits the reaction [Bleomycin results in increased expression of RELA protein modified form] (PMID 32032644)
- honokiol inhibits the reaction [Bleomycin results in increased phosphorylation of SMAD2 protein] (PMID 32032644)
- honokiol inhibits the reaction [Bleomycin results in increased phosphorylation of SMAD3 protein] (PMID 32032644)
- honokiol inhibits the reaction [Bleomycin results in increased expression of STAT3 protein modified form] (PMID 32032644)
- honokiol inhibits the reaction [Bleomycin results in increased expression of TGFB1 protein] (PMID 32032644)
- honokiol inhibits the reaction [Bleomycin results in increased expression of TIMP1 protein] (PMID 32032644)
- honokiol inhibits the reaction [Bleomycin results in increased expression of TNF protein] (PMID 32032644)
- honokiol inhibits the reaction [Pyruvaldehyde results in increased expression of TNF protein] (PMID 26723916)

Effects on cell and tissue processes:
- honokiol inhibits the reaction [Bleomycin results in increased activation of protein kinase B activity], in Lung (PMID 32032644)
- honokiol inhibits the reaction [Pyruvaldehyde results in decreased ATP biosynthetic process], in Bone and Bones, Cell Line (PMID 26723916)
- honokiol inhibits the reaction [Pyruvaldehyde results in increased cell death], in Bone and Bones, Cell Line (PMID 26723916)
- honokiol promotes the reaction [[[Dexamethasone co-treated with 1-Methyl-3-isobutylxanthine co-treated with INS1 protein] affects cellular lipid metabolic process] which results in increased abundance of Lipids], in Skull, Bone Marrow, Stromal Cells, Cell Line (PMID 34323617)
- honokiol results in increased glucose import, in 3T3 Cells (PMID 23811337)
- honokiol results in increased glucose import, in Blood (PMID 23811337)
- [Pyruvaldehyde co-treated with honokiol] results in increased glutathione biosynthetic process, in Bone and Bones, Cell Line (PMID 26723916)
- honokiol affects insulin secretion, in Blood (PMID 23811337)
- honokiol inhibits the reaction [Pyruvaldehyde results in increased lipid catabolic process], in Bone and Bones, Cell Line (PMID 26723916)
- honokiol inhibits the reaction [Bleomycin results in increased lipid oxidation], in Lung (PMID 32032644)
- honokiol inhibits the reaction [[Bleomycin results in increased lipid oxidation] which results in increased abundance of Malondialdehyde], in Lung (PMID 32032644)
- honokiol inhibits the reaction [Pyruvaldehyde results in decreased nitric oxide biosynthetic process], in Bone and Bones, Cell Line (PMID 26723916)
- honokiol inhibits the reaction [Bleomycin results in increased positive regulation of arginase activity], in Lung (PMID 32032644)
- honokiol inhibits the reaction [Bleomycin results in increased positive regulation of collagen biosynthetic process], in Lung (PMID 32032644)
- honokiol inhibits the reaction [Bleomycin results in increased positive regulation of epithelial to mesenchymal transition], in Lung (PMID 32032644)
- honokiol inhibits the reaction [Bleomycin results in increased positive regulation of lymphocyte chemotaxis], in Lung, Lymphocytes (PMID 32032644)
- honokiol inhibits the reaction [Bleomycin results in increased positive regulation of monocyte extravasation], in Lung, Monocytes (PMID 32032644)
- honokiol inhibits the reaction [Bleomycin results in increased positive regulation of neutrophil extravasation], in Lung, Neutrophils (PMID 32032644)
- honokiol inhibits the reaction [Bleomycin results in increased positive regulation of protein secretion], in Lung (PMID 32032644)
- honokiol inhibits the reaction [Bleomycin results in increased positive regulation of SMAD protein signal transduction], in Lung (PMID 32032644)
- honokiol inhibits the reaction [Bleomycin results in increased positive regulation of transforming growth factor beta receptor signaling pathway], in Lung (PMID 32032644)
- honokiol inhibits the reaction [Pyruvaldehyde results in increased reactive oxygen species biosynthetic process], in Bone and Bones, Cell Line (PMID 26723916)
- honokiol inhibits the reaction [Pyruvaldehyde affects regulation of mitochondrial membrane potential], in Bone and Bones, Cell Line (PMID 26723916)
- honokiol inhibits the reaction [Pyruvaldehyde results in increased superoxide anion generation], in Bone and Bones, Cell Line (PMID 26723916)
